L-lysine biosynthesis via Alpha-aminoadipate pathway
Multimodal Role of Amino Acids in Microbial Control and Drug Development. Muhammad Idrees, et al. Antibiotics (Basel). 2020 Jun;9(6):330. PMC7345125, Figure 5

Schematic representation of l-lysine biosynthesis via α-aminoadipate pathway. It illustrates that precursors acetyl-CoA and α-ketoglutarate in the presence of homocitrate synthase form homocitrate (a tricarboxylic acid). Homoaconitase enzyme dehydrates homocitrate to form homoaconitate (homoaconitatic acid) that leads to the formation of homoisocitrate in the presence of homoaconitase and water. Homoisocitrate dehydrogenase converts homoisocitrate into α-ketoadipate. NAD is converted into NADH and CO2 is generated during this step. Now, glutamate reacts with α-ketoadipate and forms α-amino adipate which converts into l-lysine. 2-oxoglutatarte (de-amination of glutamate) is also generated in the process. Concept adopted (and modified) from Fazius, F., 2012, Jastrzebowska, K., 2015 and Miyazaki, J., 2001 [,,].
